Organism: Mus musculus
Source: PhosphoSitePlus regulatory sites

Modified sites with a known effect (1):
- S176 phosphorylation: AGERRRHsGQDVHVV | function: activity, induced | process: cell growth, induced | note: Induce/promote dendritic cell growth and dentritic arborization | PMID 30783609

Protein: Nsfl1c (NSFL1 (p97) cofactor (p47))
Protein type: Vesicle
UniProt: Q9CZ44
